iLJ478: Chorismate Biosynthesis
Organism: Thermotoga maritima MSB8
7 reactions and 6 genes.

- D-Erythrose 4-phosphate + H2O + Phosphoenolpyruvate -> 2-Dehydro-3-deoxy-D-arabino-heptonate 7-phosphate + Phosphate in the cytosol. 3-deoxy-D-arabino-heptulosonate 7-phosphate synthetase (EC 2.5.1.54), encoded by TM0343.
- 2-Dehydro-3-deoxy-D-arabino-heptonate 7-phosphate -> 3-Dehydroquinate + Phosphate in the cytosol. 3-dehydroquinate synthase (EC 4.2.3.4), encoded by TM0348.
- 3-Dehydroquinate <-> 3-Dehydroshikimate + H2O in the cytosol. 3-dehydroquinate dehydratase, irreversible (EC 4.2.1.10), encoded by TM0349.
- 3-Dehydroshikimate + H+ + NADPH <-> NADP+ + Shikimate in the cytosol. Shikimate dehydrogenase (EC 1.1.1.25, 1.1.1.282), encoded by TM0346.
- ATP + Shikimate -> ADP + H+ + Shikimate 5-phosphate in the cytosol. Shikimate kinase (EC 2.7.1.71), encoded by TM0348.
- Phosphoenolpyruvate + Shikimate 5-phosphate <-> 5-O-(1-Carboxyvinyl)-3-phosphoshikimate + Phosphate in the cytosol. 3-phosphoshikimate 1-carboxyvinyltransferase (EC 2.5.1.19), encoded by TM0345.
- 5-O-(1-Carboxyvinyl)-3-phosphoshikimate -> Chorismate + Phosphate in the cytosol. Chorismate synthase (EC 4.2.3.5), encoded by TM0347.

Genes: TM0347, TM0343, TM0349, TM0348, TM0346, TM0345